MNXR110511: 4-hydroxy-3-prenylmandelate:oxygen oxidoreductase (4-hydroxy-3-prenylbenzoate forming)

Reaction: 3-dimethylallyl-4-hydroxybenzoate (MNXM101966) + CO2 (MNXM13) + H2O (WATER) = 3-dimethylallyl-4-hydroxymandelate (MNXM6089) + O2 (MNXM735438)
Mass and charge balanced.
Compounds:
- 3-dimethylallyl-4-hydroxybenzoate (MNXM101966; chebi:74155), C12H13O3, charge -1, SMILES CC(C)=CCC1=CC(C(=O)[O-])=CC=C1O
- CO2 (MNXM13; chebi:16526), CO2, charge 0, SMILES O=C=O
- H2O (WATER; mnx:WATER), H2O, charge 0, SMILES [H]O[H]
- 3-dimethylallyl-4-hydroxymandelate (MNXM6089; chebi:136890), C13H15O4, charge -1, SMILES CC(C)=CCC1=C(O)C=CC(C(O)C(=O)[O-])=C1
- O2 (MNXM735438; chebi:15379), O2, charge 0, SMILES O=O
EC numbers: 1.13.12.23 (4-hydroxy-3-prenylbenzoate synthase)

The same reaction in each source database:
- KEGG R06759 (4-hydroxy-3-prenylmandelate:oxygen oxidoreductase (4-hydroxy-3-prenylbenzoate forming)): 3-Dimethylallyl-4-hydroxymandelic acid + Oxygen <=> 3-Dimethylallyl-4-hydroxybenzoate + CO2 + H2O
- MetaCyc RXN-14670: 4-hydroxy-3-prenylmandelate + dioxygen => 4-hydroxy-3-prenylbenzoate + CO2 + H2O
- Rhea 52912: 3-dimethylallyl-4-hydroxymandelate + O2 = 3-dimethylallyl-4-hydroxybenzoate + CO2 + H2O
- ModelSEED rxn04580 (R06759): O2 + 3-Dimethylallyl-4-hydroxymandelic acid = H2O + CO2 + 3-Dimethylallyl-4-hydroxybenzoate
- ModelSEED rxn07160: O2 + 3-Dimethylallyl-4-hydroxymandelic acid = H2O + CO2 + 3-Dimethylallyl-4-hydroxybenzoate
